TTC3: innate immunity interactions
Curated in InnateDB. Organism: Homo sapiens.

TTC3 interacts with UBC (physical association). pull down, epithelial cell, embryonic kidney cell line, PMID 19285159; affinity chromatography technology, PMID 19285159; affinity chromatography technology, PMID 21890473; affinity chromatography technology, PMID 21139048
TTC3 physically interacts with UBC (physical interaction). protein array, PMID 19285159; pull down, PMID 19285159